Organism: Arabidopsis thaliana
Source: AraCyc PMN 17

Reaction steps:
1. 2-oxoglutarate + L-glutamine + 2 reduced ferredoxin [iron-sulfur] cluster + 2 H+ => 2 L-glutamate + 2 oxidized ferredoxin [iron-sulfur] cluster (EC 1.4.7.1)
   enzyme: glutamate synthase (ferredoxin-dependent), encoded by AT5G04140; evidence: PMID 9596633. Note: There are two genes in Arabidopsis encoding ferredoxin-dependent glutamate synthase. GLU1 is primarily expressed in the leaves and its expression is induced by light and sucrose, whereas GLU2 is preferentially expressed in roots. Both GLU1 and GLU2 have a chloroplast targetting signal. GLU1 plays a major role in assimilating the large amount of ammonia released from photorespiration and is also involved in primary nitrogen assimilation in leaves. GLU2 may be involved in primary nitrogen assimilation in roots. The GLU1 mutant which has drastically reduced leaf Fd-GOGAT activities is not viable under photorespiration conditions. The GLU1 mutant does not respond to exogenously supplied inorganic nitrogen under normal conditions[PMID 9596633].
   enzyme: Ferredoxin-dependent glutamate synthase 2, chloroplastic, encoded by AT2G41220; evidence: PMID 9596633. Note: There are two genes in Arabidopsis encoding ferredoxin-dependent glutamate synthase. GLU1 is primarily expressed in the leaves and its expression is induced by light and sucrose, whereas GLU2 is preferentially expressed in roots. Both GLU1 and GLU2 have a chloroplast targetting signal. GLU1 plays a major role in assimilating the large amount of ammonia released from photorespiration and is also involved in primary nitrogen assimilation in leaves. GLU2 may be involved in primary nitrogen assimilation in roots.

Genes (3): GLU1, GLU2, FdC1

Pathway name: L-glutamate biosynthesis V

Identifier: PWY-4341
Pathway class: L-glutamate Biosynthesis
References: PMID 9596633, 9057836, 7727752

Summary:
Supporting evidence for this pathway in Arabidopsis thaliana col: This pathway is on the list of Common Viridiplantae Pathways (CVP) generated for the COMET project, which includes pathways that are thought to be present in all or most Viridiplantae species including algae. All UPP pathways are automatically imported into databases regardless of Pathologic predictions. Summary from MetaCyc: Glutamate synthase (glutamine-oxoglutarate aminotransferase, GOGAT) is an important enzyme involved in ammonia (nitrogen) assimilation. Many plants, including Arabidopsis, have both NADH-dependent and ferredoxin-dependent GOGAT enzymes. The ferredoxin-dependent GOGAT is the predominant form found in Arabidopsis. Ferredoxin-dependent enzymes are also found in Cyanobacteria, such as Synechocystis sp. PCC 6803 [PMID 7727752]. There are two genes in Arabidopsis encoding Fd-GOGAT. AT5G04140 is primarily expressed in the leaves and its expression is induced by light and sucrose, whereas GLU2 is preferentially expressed in roots. AT5G04140 plays a major role in assimilating the large amount of ammonia released from photorespiration and is also involved in primary nitrogen assimilation in leaves. GLU2 may be involved in primary nitrogen assimilation in roots [PMID 9057836, 9596633].
